pectin degradation locus of Pseudoalteromonas haloplanktis (PUL0136)
============================================================

Experimentally studied polysaccharide utilization locus (dbCAN-PUL).
Substrate: pectin
Direction: degradation
Organism: Pseudoalteromonas haloplanktis
Genome: ADOP01000016, 43718-80113
Loci: PH505_ap00420-PH505_ap00680
Evidence: sequence homology analysis
PMID: 30341080
CAZyme families: CE12,CE8|PL1_5,GH105,GH28,PL1_2
Paper: Biochemical Reconstruction of a Metabolic Pathway from a Marine Bacterium Reveals Its Mechanism of Pectin Depolymerization. 30341080, Appl Environ Microbiol. 2018 Dec 13;85(1). pii: AEM.02114-18. doi: 10.1128/AEM.02114-18. Print 2019 Jan 1.

Pectin is a complex uronic acid-containing polysaccharide typically found in plant cell walls, though forms of pectin are also found in marine diatoms and seagrasses. Genetic loci that target pectin have recently been identified in two phyla of marine bacteria. These loci appear to encode a pectin saccharification pathway that is distinct from the canonical pathway typically associated with phytopathogenic terrestrial bacteria. However, very few components of the marine pectin metabolism pathway have been experimentally validated. Here, we biochemically reconstructed the pectin saccharification pathway from a marine Pseudoalteromonas sp. in vitro and show that it results in the production of galacturonate and the key metabolic intermediate 5-keto-4-deoxyuronate (DKI). We demonstrate the sequential de-esterification and depolymerization of pectin into oligosaccharides and the synergistic action of glycoside hydrolases (GHs) to fully degrade these oligosaccharides into monosaccharides. Furthermore, we show that this pathway relies on enzymes belonging to GH family 105 to carry out the equivalent chemistry afforded by an exolytic polysaccharide lyase (PL) and KdgF in the canonical pectin pathway. Finally, we synthesize our findings into a model of marine pectin degradation and compare it with the canonical pathway. Our results underline the shifting view of pectin as a solely terrestrial polysaccharide and highlight the importance of marine pectin as a carbon source for suitably adapted marine heterotrophs. This alternate pathway has the potential to be exploited in the growing field of biofuel production from plant waste.IMPORTANCE Marine polysaccharides, found in the cell walls of seaweeds and other marine macrophytes, represent a vast sink of photosynthetically fixed carbon. As such, their breakdown by marine microbes contributes significantly to global carbon cycling. Pectin is an abundant polysaccharide found in the cell walls of terrestrial plants, but it has recently been reported that some marine bacteria possess the genetic capacity to degrade it. In this study, we biochemically characterized seven key enzymes from a marine bacterium that, together, fully degrade the backbone of pectin into its constituent monosaccharides. Our findings highlight the importance of pectin as a marine carbon source available to bacteria that possess this pathway. The characterized enzymes also have the potential to be utilized in the production of biofuels from plant waste.

Genes in order:

PH505_ap00420 (kdgK), 1-948 (-): signal transduction protein, PfkB
PH505_ap00430 (uxaA), 949-2436 (-): altronate dehydratase
PH505_ap00440 (uxaB), 2438-3895 (-): altronate oxidoreductase
PH505_ap00450 (kduD), 4082-4846 (+): 2-deoxy-D-gluconate 3-dehydrogenase
PH505_ap00460 (kduI), 4870-5712 (+): 4-deoxy-L-threo-5-hexosulose-uronate ketol-isomerase
PH505_ap00470 (dctP), 5781-6731 (+): transporter, TC 2.A.56.1.5
PH505_ap00480 (dctQ), 6741-7229 (+): transporter, TC 2.A.56.1.5
PH505_ap00490 (dctM), 7229-8530 (+): transporter, TC 2.A.56.1.5
PH505_ap00500 (lacI), 8721-9722 (+): transcription factor, LacI,DBD-SUPERFAMILY + 0036955
PH505_ap00510, 9939-10106 (-): hypothetical protein
PH505_ap00520 (pelA), 10428-16586 (-): CAZyme, CE8 + PL1_5
PH505_ap00530 (tbdB), 16665-19634 (-): TBDR (TonB-dependent receptor)
PH505_ap00550 (pelC), 19825-21282 (+): CAZyme, PL1_2
PH505_ap00560 (estP), 21324-22280 (-): esterase/lipase/thioesterase
PH505_ap00570, 22287-22616 (-): hypothetical protein
PH505_ap00580 (xylB), 22577-22807 (-): xylosidase/arabinosidase
PH505_ap00590 (xylA), 23173-23529 (-): xylosidase/arabinosidase
PH505_ap00600 (ghyA), 23533-24744 (-): CAZyme, GH105
PH505_ap00610 (rpoA), 24855-27404 (-): CAZyme, GH105
PH505_ap00620 (uxaC), 27454-28902 (-): uronate isomerase
PH505_ap00630 (kdgA), 28995-29618 (-): 2-dehydro-3-deoxyphosphogluconate aldolase
PH505_ap00640 (ghyB), 29632-31104 (-): CAZyme, GH28
PH505_ap00650, 31347-31481 (-): hypothetical protein
PH505_ap00660 (tbdC), 31490-32014 (-): TonB-dependent receptor
PH505_ap00670 (tbdA), 32503-35217 (-): transporter, TC 1.B.14.12.2
PH505_ap00680 (rhgT), 35638-36396 (+): CAZyme, CE12